Transport, Inner Membrane in Escherichia coli IHE3034 (part 2 of 2)
Subsystem of iECOK1_1307, a genome-scale metabolic model of Escherichia coli IHE3034. It holds 325 reactions and 230 genes.

169. Maltotriose transport via ABC system (periplasm), EC 3.6.3
   ATP [cytosol] + H2O [cytosol] + Maltotriose [periplasm] → ADP [cytosol] + H+ [cytosol] + Maltotriose [cytosol] + Phosphate [cytosol]
   Genes: malE [ECOK1_4520] and malF [ECOK1_4519] and malG [ECOK1_4518] and malK [ECOK1_4521]

170. Maltotetraose transport via ABC system (periplasm), EC 3.6.3
   ATP [cytosol] + H2O [cytosol] + Maltotetraose [periplasm] → ADP [cytosol] + H+ [cytosol] + Maltotetraose [cytosol] + Phosphate [cytosol]
   Genes: malE [ECOK1_4520] and malF [ECOK1_4519] and malG [ECOK1_4518] and malK [ECOK1_4521]

171. Maltose transport via ABC system (periplasm), EC 3.6.3.19
   ATP [cytosol] + H2O [cytosol] + Maltose [periplasm] → ADP [cytosol] + H+ [cytosol] + Maltose [cytosol] + Phosphate [cytosol]
   Genes: malE [ECOK1_4520] and malF [ECOK1_4519] and malG [ECOK1_4518] and malK [ECOK1_4521]

172. Maltose transport via PEP:Pyr PTS (periplasm)
   Maltose [periplasm] + Phosphoenolpyruvate [cytosol] → Maltose 6'-phosphate [cytosol] + Pyruvate [cytosol]
   Genes: crr [ECOK1_2734] and malX [ECOK1_1739] and ptsH [ECOK1_2732] and ptsI [ECOK1_2733]

173. Mannose-6-phosphate transport via phosphate antiport (periplasm)
   D-Mannose 6-phosphate [periplasm] + 2 Phosphate [cytosol] → D-Mannose 6-phosphate [cytosol] + 2 Phosphate [periplasm]
   Genes: uhpT [ECOK1_4119]

174. D-mannose transport via PEP:Pyr PTS (periplasm)
   D-Mannose [periplasm] + Phosphoenolpyruvate [cytosol] → D-Mannose 6-phosphate [cytosol] + Pyruvate [cytosol]
   Genes: manX [ECOK1_1934] and manY [ECOK1_1935] and manZ [ECOK1_1936] and ptsH [ECOK1_2732] and ptsI [ECOK1_2733]

175. L-Lyxose transport via proton symport (periplasm)
   H+ [periplasm] + L-Lyxose [periplasm] → H+ [cytosol] + L-Lyxose [cytosol]
   Genes: rhaT [ECOK1_4374]

176. D-Malate transport via proton symport (2 H) (periplasm)
   2 H+ [periplasm] + D-Malate [periplasm] → 2 H+ [cytosol] + D-Malate [cytosol]
   Genes: dctA [ECOK1_3968]

177. Maltohexaose transport via ABC system (periplasm)
   ATP [cytosol] + H2O [cytosol] + Maltohexaose [periplasm] → ADP [cytosol] + H+ [cytosol] + Maltohexaose [cytosol] + Phosphate [cytosol]
   Genes: malE [ECOK1_4520] and malF [ECOK1_4519] and malG [ECOK1_4518] and malK [ECOK1_4521]

178. Maltopentaose transport via ABC system (periplasm)
   ATP [cytosol] + H2O [cytosol] + Maltopentaose [periplasm] → ADP [cytosol] + H+ [cytosol] + Maltopentaose [cytosol] + Phosphate [cytosol]
   Genes: malE [ECOK1_4520] and malF [ECOK1_4519] and malG [ECOK1_4518] and malK [ECOK1_4521]

179. L-methionine S-oxide transport via ABC system (periplasm)
   ATP [cytosol] + H2O [cytosol] + L-Methionine Sulfoxide [periplasm] → ADP [cytosol] + H+ [cytosol] + L-Methionine Sulfoxide [cytosol] + Phosphate [cytosol]

180. L-methionine R-oxide transport via ABC system (periplasm)
   ATP [cytosol] + H2O [cytosol] + L-methionine-R-sulfoxide [periplasm] → ADP [cytosol] + H+ [cytosol] + L-methionine-R-sulfoxide [cytosol] + Phosphate [cytosol]

181. L-isoleucine transport via ABC system (periplasm)
   ATP [cytosol] + H2O [cytosol] + L-Isoleucine [periplasm] → ADP [cytosol] + H+ [cytosol] + L-Isoleucine [cytosol] + Phosphate [cytosol]
   Genes: livF [ECOK1_3876] and livG [ECOK1_3877] and ECOK1_3879 and livJ [ECOK1_3883] and livM [ECOK1_3878]

182. L-isoleucine reversible transport via proton symport (periplasm)
   H+ [periplasm] + L-Isoleucine [periplasm] ⇌ H+ [cytosol] + L-Isoleucine [cytosol]
   Genes: brnQ [ECOK1_0381]

183. Melibiose transport in via antiport (periplasm)
   H+ [periplasm] + Melibiose [cytosol] → H+ [cytosol] + Melibiose [periplasm]
   Genes: sotB [ECOK1_1676]

184. Methanol reversible transport via diffusion (periplasm)
   Methanol [periplasm] ⇌ Methanol [cytosol]
   Genes: none (spontaneous)

185. D-methionine transport via ABC system (periplasm)
   ATP [cytosol] + H2O [cytosol] + D-Methionine [periplasm] → ADP [cytosol] + H+ [cytosol] + D-Methionine [cytosol] + Phosphate [cytosol]
   Genes: metI [ECOK1_0200] and metN [ECOK1_0201] and metQ [ECOK1_0199]

186. L-methionine transport via ABC system (periplasm)
   ATP [cytosol] + H2O [cytosol] + L-Methionine [periplasm] → ADP [cytosol] + H+ [cytosol] + L-Methionine [cytosol] + Phosphate [cytosol]
   Genes: metI [ECOK1_0200] and metN [ECOK1_0201] and metQ [ECOK1_0199]

187. Methanesulfonate transport via ABC system (periplasm)
   ATP [cytosol] + H2O [cytosol] + Methanesulfonate [periplasm] → ADP [cytosol] + H+ [cytosol] + Methanesulfonate [cytosol] + Phosphate [cytosol]
   Genes: hisQ [ECOK1_1003] and ssuB [ECOK1_1000] and ssuC [ECOK1_1001]

188. Indole transport via proton symport, reversible (periplasm)
   H+ [periplasm] + Indole [periplasm] ⇌ H+ [cytosol] + Indole [cytosol]
   Genes: mtr [ECOK1_3581]

189. Mannitol transport via PEP:Pyr PTS (periplasm)
   D-Mannitol [periplasm] + Phosphoenolpyruvate [cytosol] → D-Mannitol 1-phosphate [cytosol] + Pyruvate [cytosol]
   Genes: mtlA [ECOK1_4040] and ptsH [ECOK1_2732] and ptsI [ECOK1_2733]

190. Nicotinic acid uptake (periplasm)
   Nicotinate [periplasm] → Nicotinate [cytosol]

191. Manganese (Mn+2) transport in via proton symport (periplasm)
   H+ [periplasm] + Manganese [periplasm] → H+ [cytosol] + Manganese [cytosol]
   Genes: mntH [ECOK1_2707]

192. Na+/myo-inositol symporter (periplasm)
   Myo-Inositol [periplasm] + Sodium [periplasm] → Myo-Inositol [cytosol] + Sodium [cytosol]
   Genes: ECOK1_4132

193. NMN permease (periplasm)
   NMN [periplasm] → NMN [cytosol]
   Genes: pnuC [ECOK1_0752]

194. NMN transport via NMN glycohydrolase (periplasm), EC 3.2.2.14
   H2O [cytosol] + NMN [periplasm] → H+ [cytosol] + Nicotinamide [cytosol] + Alpha-D-Ribose 5-phosphate [cytosol]

195. Inosine transport in via proton symport (periplasm)
   H+ [periplasm] + Inosine [periplasm] → H+ [cytosol] + Inosine [cytosol]
   Genes: nupG [ECOK1_3353]

196. Inosine transport in via proton symport (periplasm)
   H+ [periplasm] + Inosine [periplasm] ⇌ H+ [cytosol] + Inosine [cytosol]
   Genes: ECOK1_2722

197. Orotate transport via proton symport (2 H) (periplasm)
   2 H+ [periplasm] + Orotate [periplasm] → 2 H+ [cytosol] + Orotate [cytosol]
   Genes: dctA [ECOK1_3968]

198. Phosphatidylethanolamine transport via ABC system (n-C14:0, periplasm)
   ATP [cytosol] + H2O [cytosol] + Phosphatidylethanolamine (ditetradecanoyl, n-C14:0) [cytosol] → ADP [cytosol] + H+ [cytosol] + Phosphatidylethanolamine (ditetradecanoyl, n-C14:0) [periplasm] + Phosphate [cytosol]
   Genes: msbA [ECOK1_0981]

199. Phosphatidylethanolamine transport via ABC system (n-C14:1, periplasm)
   ATP [cytosol] + H2O [cytosol] + Phosphatidylethanolamine (ditetradec-7-enoyl, n-C14:1) [cytosol] → ADP [cytosol] + H+ [cytosol] + Phosphatidylethanolamine (ditetradec-7-enoyl, n-C14:1) [periplasm] + Phosphate [cytosol]
   Genes: msbA [ECOK1_0981]

200. Phosphatidylethanolamine transport via ABC system (n-C16:0, periplasm)
   ATP [cytosol] + H2O [cytosol] + Phosphatidylethanolamine (dihexadecanoyl, n-C16:0) [cytosol] → ADP [cytosol] + H+ [cytosol] + Phosphatidylethanolamine (dihexadecanoyl, n-C16:0) [periplasm] + Phosphate [cytosol]
   Genes: msbA [ECOK1_0981]

201. Phosphatidate transport via ABC system (n-C12:0, periplasm)
   ATP [cytosol] + H2O [cytosol] + 1,2-didodecanoyl-sn-glycerol 3-phosphate [cytosol] → ADP [cytosol] + H+ [cytosol] + 1,2-didodecanoyl-sn-glycerol 3-phosphate [periplasm] + Phosphate [cytosol]
   Genes: msbA [ECOK1_0981]

202. Phosphatidate transport via ABC system (n-C14:0, periplasm)
   ATP [cytosol] + H2O [cytosol] + 1,2-ditetradecanoyl-sn-glycerol 3-phosphate [cytosol] → ADP [cytosol] + H+ [cytosol] + 1,2-ditetradecanoyl-sn-glycerol 3-phosphate [periplasm] + Phosphate [cytosol]
   Genes: msbA [ECOK1_0981]

203. Phosphatidylethanolamine transport via ABC system (n-C16:1, periplasm)
   ATP [cytosol] + H2O [cytosol] + Phosphatidylethanolamine (dihexadec-9enoyl, n-C16:1) [cytosol] → ADP [cytosol] + H+ [cytosol] + Phosphatidylethanolamine (dihexadec-9enoyl, n-C16:1) [periplasm] + Phosphate [cytosol]
   Genes: msbA [ECOK1_0981]

204. Phosphatidylethanolamine transport via ABC system (n-C18:0, periplasm)
   ATP [cytosol] + H2O [cytosol] + Phosphatidylethanolamine (dioctadecanoyl, n-C18:0) [cytosol] → ADP [cytosol] + H+ [cytosol] + Phosphatidylethanolamine (dioctadecanoyl, n-C18:0) [periplasm] + Phosphate [cytosol]
   Genes: msbA [ECOK1_0981]

205. Phosphatidylethanolamine transport via ABC system (n-C18:1, periplasm)
   ATP [cytosol] + H2O [cytosol] + Phosphatidylethanolamine (dioctadec-11-enoyl, n-C18:1) [cytosol] → ADP [cytosol] + H+ [cytosol] + Phosphatidylethanolamine (dioctadec-11-enoyl, n-C18:1) [periplasm] + Phosphate [cytosol]
   Genes: msbA [ECOK1_0981]

206. Phosphatidate transport via ABC system (n-C14:1, periplasm)
   ATP [cytosol] + H2O [cytosol] + 1,2-ditetradec-7-enoyl-sn-glycerol 3-phosphate [cytosol] → ADP [cytosol] + H+ [cytosol] + 1,2-ditetradec-7-enoyl-sn-glycerol 3-phosphate [periplasm] + Phosphate [cytosol]
   Genes: msbA [ECOK1_0981]

207. Phosphatidate transport via ABC system (n-C16:0, periplasm)
   ATP [cytosol] + H2O [cytosol] + 1,2-dihexadecanoyl-sn-glycerol 3-phosphate [cytosol] → ADP [cytosol] + H+ [cytosol] + 1,2-dihexadecanoyl-sn-glycerol 3-phosphate [periplasm] + Phosphate [cytosol]
   Genes: msbA [ECOK1_0981]

208. Phosphatidate transport via ABC system (n-C16:1, periplasm)
   ATP [cytosol] + H2O [cytosol] + 1,2-dihexadec-9-enoyl-sn-glycerol 3-phosphate [cytosol] → ADP [cytosol] + H+ [cytosol] + 1,2-dihexadec-9-enoyl-sn-glycerol 3-phosphate [periplasm] + Phosphate [cytosol]
   Genes: msbA [ECOK1_0981]

209. Phosphatidate transport via ABC system (n-C18:0, periplasm)
   ATP [cytosol] + H2O [cytosol] + 1,2-dioctadecanoyl-sn-glycerol 3-phosphate [cytosol] → ADP [cytosol] + H+ [cytosol] + 1,2-dioctadecanoyl-sn-glycerol 3-phosphate [periplasm] + Phosphate [cytosol]
   Genes: msbA [ECOK1_0981]

210. Phosphatidate transport via ABC system (n-C18:1, periplasm)
   ATP [cytosol] + H2O [cytosol] + 1,2-dioctadec-11-enoyl-sn-glycerol 3-phosphate [cytosol] → ADP [cytosol] + H+ [cytosol] + 1,2-dioctadec-11-enoyl-sn-glycerol 3-phosphate [periplasm] + Phosphate [cytosol]
   Genes: msbA [ECOK1_0981]

211. Phenylacetaldehyde reversible transport via proton symport (periplasm)
   H+ [periplasm] + Phenylacetaldehyde [periplasm] ⇌ H+ [cytosol] + Phenylacetaldehyde [cytosol]

212. Phosphatidylglycerol transport via ABC system (n-C12:0, periplasm)
   ATP [cytosol] + H2O [cytosol] + Phosphatidylglycerol (didodecanoyl, n-C12:0) [cytosol] → ADP [cytosol] + H+ [cytosol] + Phosphatidylglycerol (didodecanoyl, n-C12:0) [periplasm] + Phosphate [cytosol]
   Genes: msbA [ECOK1_0981]

213. Phosphatidylglycerol transport via ABC system (n-C14:0, periplasm)
   ATP [cytosol] + H2O [cytosol] + Phosphatidylglycerol (ditetradecanoyl, n-C14:0) [cytosol] → ADP [cytosol] + H+ [cytosol] + Phosphatidylglycerol (ditetradecanoyl, n-C14:0) [periplasm] + Phosphate [cytosol]
   Genes: msbA [ECOK1_0981]

214. Phosphatidylglycerol transport via ABC system (n-C14:1, periplasm)
   ATP [cytosol] + H2O [cytosol] + Phosphatidylglycerol (ditetradec-7-enoyl, n-C14:1) [cytosol] → ADP [cytosol] + H+ [cytosol] + Phosphatidylglycerol (ditetradec-7-enoyl, n-C14:1) [periplasm] + Phosphate [cytosol]
   Genes: msbA [ECOK1_0981]

215. Phosphatidylglycerol transport via ABC system (n-C16:0, periplasm)
   ATP [cytosol] + H2O [cytosol] + Phosphatidylglycerol (dihexadecanoyl, n-C16:0) [cytosol] → ADP [cytosol] + H+ [cytosol] + Phosphatidylglycerol (dihexadecanoyl, n-C16:0) [periplasm] + Phosphate [cytosol]
   Genes: msbA [ECOK1_0981]

216. Phosphatidylglycerol transport via ABC system (n-C16:1, periplasm)
   ATP [cytosol] + H2O [cytosol] + Phosphatidylglycerol (dihexadec-9-enoyl, n-C16:1) [cytosol] → ADP [cytosol] + H+ [cytosol] + Phosphatidylglycerol (dihexadec-9-enoyl, n-C16:1) [periplasm] + Phosphate [cytosol]
   Genes: msbA [ECOK1_0981]

217. Phosphatidylglycerol transport via ABC system (n-C18:0, periplasm)
   ATP [cytosol] + H2O [cytosol] + Phosphatidylglycerol (dioctadecanoyl, n-C18:0) [cytosol] → ADP [cytosol] + H+ [cytosol] + Phosphatidylglycerol (dioctadecanoyl, n-C18:0) [periplasm] + Phosphate [cytosol]
   Genes: msbA [ECOK1_0981]

218. Phosphatidylglycerol transport via ABC system (n-C18:1, periplasm)
   ATP [cytosol] + H2O [cytosol] + Phosphatidylglycerol (dioctadec-11-enoyl, n-C18:1) [cytosol] → ADP [cytosol] + H+ [cytosol] + Phosphatidylglycerol (dioctadec-11-enoyl, n-C18:1) [periplasm] + Phosphate [cytosol]
   Genes: msbA [ECOK1_0981]

219. Isethionate transport via ABC system (periplasm)
   ATP [cytosol] + H2O [cytosol] + Isethionic acid [periplasm] → ADP [cytosol] + H+ [cytosol] + Isethionic acid [cytosol] + Phosphate [cytosol]
   Genes: (tauA [ECOK1_0347] and tauB [ECOK1_0348] and tauC [ECOK1_0349]) or (hisQ [ECOK1_1003] and ssuB [ECOK1_1000] and ssuC [ECOK1_1001])

220. Phosphatidylglycerophosphate transport via ABC system (n-C12:0, periplasm)
   ATP [cytosol] + H2O [cytosol] + Phosphatidylglycerophosphate (didodecanoyl, n-C12:0) [cytosol] → ADP [cytosol] + H+ [cytosol] + Phosphatidylglycerophosphate (didodecanoyl, n-C12:0) [periplasm] + Phosphate [cytosol]
   Genes: msbA [ECOK1_0981]

221. Phosphatidylglycerophosphate transport via ABC system (n-C14:0, periplasm)
   ATP [cytosol] + H2O [cytosol] + Phosphatidylglycerophosphate (ditetradecanoyl, n-C14:0) [cytosol] → ADP [cytosol] + H+ [cytosol] + Phosphatidylglycerophosphate (ditetradecanoyl, n-C14:0) [periplasm] + Phosphate [cytosol]
   Genes: msbA [ECOK1_0981]

222. Phosphatidylglycerophosphate transport via ABC system (n-C14:1, periplasm)
   ATP [cytosol] + H2O [cytosol] + Phosphatidylglycerophosphate (ditetradec-7-enoyl, n-C14:1) [cytosol] → ADP [cytosol] + H+ [cytosol] + Phosphatidylglycerophosphate (ditetradec-7-enoyl, n-C14:1) [periplasm] + Phosphate [cytosol]
   Genes: msbA [ECOK1_0981]

223. Phosphatidylglycerophosphate transport via ABC system (n-C16:0, periplasm)
   ATP [cytosol] + H2O [cytosol] + Phosphatidylglycerophosphate (dihexadecanoyl, n-C16:0) [cytosol] → ADP [cytosol] + H+ [cytosol] + Phosphatidylglycerophosphate (dihexadecanoyl, n-C16:0) [periplasm] + Phosphate [cytosol]
   Genes: msbA [ECOK1_0981]

224. Phosphatidylglycerophosphate transport via ABC system (n-C16:1, periplasm)
   ATP [cytosol] + H2O [cytosol] + Phosphatidylglycerophosphate (dihexadec-9-enoyl, n-C16:1) [cytosol] → ADP [cytosol] + H+ [cytosol] + Phosphatidylglycerophosphate (dihexadec-9-enoyl, n-C16:1) [periplasm] + Phosphate [cytosol]
   Genes: msbA [ECOK1_0981]

225. Phosphatidylglycerophosphate transport via ABC system (n-C18:0, periplasm)
   ATP [cytosol] + H2O [cytosol] + Phosphatidylglycerophosphate (dioctadecanoyl, n-C18:0) [cytosol] → ADP [cytosol] + H+ [cytosol] + Phosphatidylglycerophosphate (dioctadecanoyl, n-C18:0) [periplasm] + Phosphate [cytosol]
   Genes: msbA [ECOK1_0981]

226. Phosphatidylglycerophosphate transport via ABC system (n-C18:1, periplasm)
   ATP [cytosol] + H2O [cytosol] + Phosphatidylglycerophosphate (dioctadec-11-enoyl, n-C18:1) [cytosol] → ADP [cytosol] + H+ [cytosol] + Phosphatidylglycerophosphate (dioctadec-11-enoyl, n-C18:1) [periplasm] + Phosphate [cytosol]
   Genes: msbA [ECOK1_0981]

227. Phosphatidylethanolamine transport via ABC system (n-C12:0, periplasm)
   ATP [cytosol] + H2O [cytosol] + Phosphatidylethanolamine (didodecanoyl, n-C12:0) [cytosol] → ADP [cytosol] + H+ [cytosol] + Phosphatidylethanolamine (didodecanoyl, n-C12:0) [periplasm] + Phosphate [cytosol]
   Genes: msbA [ECOK1_0981]

228. KDO(2)-lipid IV A transport via ABC system (periplasm)
   ATP [cytosol] + H2O [cytosol] + KDO(2)-lipid IV(A) [cytosol] → ADP [cytosol] + H+ [cytosol] + KDO(2)-lipid IV(A) [periplasm] + Phosphate [cytosol]
   Genes: msbA [ECOK1_0981]

229. L-phenylalanine reversible transport via proton symport (periplasm)
   H+ [periplasm] + L-Phenylalanine [periplasm] ⇌ H+ [cytosol] + L-Phenylalanine [cytosol]
   Genes: ECOK1_1630 or aroP [ECOK1_0111] or pheP [ECOK1_0585]

230. Protoheme transport via ABC system (periplasm), EC 3.6.3.41
   ATP [cytosol] + H2O [cytosol] + Protoheme [cytosol] → ADP [cytosol] + H+ [cytosol] + Protoheme [periplasm] + Phosphate [cytosol]
   Genes: ccmA [ECOK1_2435] and ccmB [ECOK1_2434] and ccmC [ECOK1_2433] and ccmD [ECOK1_2432] and ccmE [ECOK1_2431]

231. Propanal transport via channel (periplasm)
   Propanal [cytosol] ⇌ Propanal [periplasm]

232. Na+/Propionate symporter (periplasm)
   Sodium [periplasm] + Propionate (n-C3:0) [periplasm] → Sodium [cytosol] + Propionate (n-C3:0) [cytosol]
   Genes: putP [ECOK1_1069]

233. 3-phenylpropionate transport via proton symport, reversible (periplasm)
   H+ [periplasm] + Phenylpropanoate [periplasm] ⇌ H+ [cytosol] + Phenylpropanoate [cytosol]
   Genes: hcaT [ECOK1_2884]

234. Pantothenate sodium symporter (periplasm)
   Sodium [periplasm] + (R)-Pantothenate [periplasm] → Sodium [cytosol] + (R)-Pantothenate [cytosol]
   Genes: panF [ECOK1_3679]

235. L-Prolinylglycine (Pro-Gly) transport via ABC system (periplasm)
   ATP [cytosol] + H2O [cytosol] + L-Prolinylglycine [periplasm] → ADP [cytosol] + H+ [cytosol] + Phosphate [cytosol] + L-Prolinylglycine [cytosol]
   Genes: dppA [ECOK1_3990] and dppB [ECOK1_3989] and dppC [ECOK1_3988] and dppD [ECOK1_3987] and dppF [ECOK1_3986]

236. L-proline transport via ABC system (periplasm)
   ATP [cytosol] + H2O [cytosol] + L-Proline [periplasm] → ADP [cytosol] + H+ [cytosol] + Phosphate [cytosol] + L-Proline [cytosol]
   Genes: proV [ECOK1_3045] and proW [ECOK1_3046] and proX [ECOK1_3047]

237. L-proline reversible transport via proton symport (periplasm)
   H+ [periplasm] + L-Proline [periplasm] ⇌ H+ [cytosol] + L-Proline [cytosol]
   Genes: proP [ECOK1_4623]

238. Na+/Proline-L symporter (periplasm)
   Sodium [periplasm] + L-Proline [periplasm] → Sodium [cytosol] + L-Proline [cytosol]
   Genes: putP [ECOK1_1069]

239. Putrescine transport via ABC system (periplasm), EC 3.6.3.31
   ATP [cytosol] + H2O [cytosol] + Putrescine [periplasm] → ADP [cytosol] + H+ [cytosol] + Phosphate [cytosol] + Putrescine [cytosol]
   Genes: (potF [ECOK1_0856] and potG [ECOK1_0857] and potH [ECOK1_0858] and potI [ECOK1_0859]) or (potA [ECOK1_1234] and potB [ECOK1_1233] and potC [ECOK1_1232] and potD [ECOK1_1231]) or (ydcS [ECOK1_1602] and ydcT [ECOK1_1603] and ydcU [ECOK1_1604] and ydcV [ECOK1_1605])

240. Putrescine/ornithine antiporter (periplasm)
   Ornithine [cytosol] + Putrescine [periplasm] ⇌ Ornithine [periplasm] + Putrescine [cytosol]
   Genes: potE [ECOK1_0700]

241. Arginine/ornithine antiporter (periplasm)
   L-Arginine [periplasm] + Ornithine [cytosol] ⇌ L-Arginine [cytosol] + Ornithine [periplasm]
   Genes: arcD [ECOK1_1723]

242. Arginine/agmatine antiport (periplasm)
   Agmatine [cytosol] + L-Arginine [periplasm] ⇌ Agmatine [periplasm] + L-Arginine [cytosol]
   Genes: ECOK1_4627

243. L-arginine transport out via proton antiport (cytoplasm to periplasm)
   L-Arginine [cytosol] + H+ [periplasm] → L-Arginine [periplasm] + H+ [cytosol]
   Genes: argO [ECOK1_3306]

244. L-arginine transport via ABC system (periplasm), EC 3.6.3.21
   L-Arginine [periplasm] + ATP [cytosol] + H2O [cytosol] → ADP [cytosol] + L-Arginine [cytosol] + H+ [cytosol] + Phosphate [cytosol]
   Genes: (argT [ECOK1_2543] and hisM [ECOK1_2540] and hisP [ECOK1_2539] and hisQ [ECOK1_2541]) or (artI [ECOK1_0865] and artJ [ECOK1_0862] and artM [ECOK1_0863] and artP [ECOK1_0866] and artQ [ECOK1_0864])

245. Ornithine transport via ABC system (periplasm), EC 3.6.3.21
   ATP [cytosol] + H2O [cytosol] + Ornithine [periplasm] → ADP [cytosol] + H+ [cytosol] + Ornithine [cytosol] + Phosphate [cytosol]
   Genes: argT [ECOK1_2543] and hisM [ECOK1_2540] and hisP [ECOK1_2539] and hisQ [ECOK1_2541]

246. Putrescine transport in via proton symport
   H+ [periplasm] + Putrescine [periplasm] → H+ [cytosol] + Putrescine [cytosol]
   Genes: puuP or potE [ECOK1_0700]

247. D-ribose transport via ABC system (periplasm), EC 3.6.3.17
   ATP [cytosol] + H2O [cytosol] + D-Ribose [periplasm] → ADP [cytosol] + H+ [cytosol] + Phosphate [cytosol] + D-Ribose [cytosol]
   Genes: (ECOK1_4746 and ECOK1_4743 and ECOK1_4744 and ECOK1_4745) or (rbsA [ECOK1_4198] and rbsB [ECOK1_4200] and rbsC [ECOK1_4199] and rbsD [ECOK1_4197]) or (ECOK1_4600 and ECOK1_4601 and alsC)

248. L-rhamnose transport via proton symport (periplasm)
   H+ [periplasm] + L-Rhamnose [periplasm] → H+ [cytosol] + L-Rhamnose [cytosol]
   Genes: rhaT [ECOK1_4374]

249. Pyridoxamine import
   Pyridoxamine [periplasm] → Pyridoxamine [cytosol]

250. Pyridoxine import
   Pyridoxine [periplasm] → Pyridoxine [cytosol]

251. Pyridoxal import
   Pyridoxal [periplasm] → Pyridoxal [cytosol]

252. Quinate transport (periplasm)
   Quinate [periplasm] ⇌ Quinate [cytosol]

253. Thymidine transport in via proton symport (periplasm)
   H+ [periplasm] + Thymidine [periplasm] → H+ [cytosol] + Thymidine [cytosol]
   Genes: nupC [ECOK1_2708] or nupG [ECOK1_3353]

254. Thymidine transport in via proton symport (periplasm)
   H+ [periplasm] + Thymidine [periplasm] ⇌ H+ [cytosol] + Thymidine [cytosol]
   Genes: ECOK1_2722

255. Thiamine transport via ABC system (periplasm)
   ATP [cytosol] + H2O [cytosol] + Thiamin [periplasm] → ADP [cytosol] + H+ [cytosol] + Phosphate [cytosol] + Thiamin [cytosol]
   Genes: thiB [ECOK1_0069] and thiP [ECOK1_0068] and thiQ [ECOK1_0067]

256. Sucrose transport via PEP:Pyr  (periplasm)
   Phosphoenolpyruvate [cytosol] + Sucrose [periplasm] → Pyruvate [cytosol] + Sucrose 6-phosphate [cytosol]
   Genes: crr [ECOK1_2734] and murP [ECOK1_2744] and ptsH [ECOK1_2732] and ptsI [ECOK1_2733]

257. Sulfoacetate transport via ABC system (periplasm)
   ATP [cytosol] + H2O [cytosol] + Sulfoacetate [periplasm] → ADP [cytosol] + H+ [cytosol] + Phosphate [cytosol] + Sulfoacetate [cytosol]
   Genes: hisQ [ECOK1_1003] and ssuB [ECOK1_1000] and ssuC [ECOK1_1001]

258. Thymine transport out via proton antiport (periplasm)
   H+ [periplasm] + Thymine [cytosol] → H+ [cytosol] + Thymine [periplasm]

259. D-sorbitol transport via PEP:Pyr PTS (periplasm)
   Phosphoenolpyruvate [cytosol] + D-Sorbitol [periplasm] → Pyruvate [cytosol] + D-Sorbitol 6-phosphate [cytosol]
   Genes: ptsH [ECOK1_2732] and ptsI [ECOK1_2733] and srlA [ECOK1_3074] and srlB [ECOK1_3076] and srlE [ECOK1_3075]

260. D-tartrate transport via proton symport (3 H) (periplasm)
   3 H+ [periplasm] + D-tartrate [periplasm] → 3 H+ [cytosol] + D-tartrate [cytosol]
   Genes: dcuB [ECOK1_4634]

261. Taurine transport via ABC system (periplasm), EC 3.6.3.36
   ATP [cytosol] + H2O [cytosol] + Taurine [periplasm] → ADP [cytosol] + H+ [cytosol] + Phosphate [cytosol] + Taurine [cytosol]
   Genes: tauA [ECOK1_0347] and tauB [ECOK1_0348] and tauC [ECOK1_0349]

262. Thiol:disulfide reductase (DsbC)
   Protein disulfide isomerase II (oxidized) [periplasm] + Fused thiol:disulfide interchange protein (reduced) [cytosol] → Protein disulfide isomerase II (reduced) [periplasm] + Fused thiol:disulfide interchange protein (oxidized) [cytosol]
   Genes: dsbC [ECOK1_3280] and dsbD [ECOK1_4648]

263. Thiol:disulfide reductase (DsbG)
   Fused thiol:disulfide interchange protein (reduced) [cytosol] + Periplasmic disulfide isomerase/thiol-disulphide oxidase (oxidized) [periplasm] → Fused thiol:disulfide interchange protein (oxidized) [cytosol] + Periplasmic disulfide isomerase/thiol-disulphide oxidase (reduced) [periplasm]
   Genes: dsbD [ECOK1_4648] and dsbG [ECOK1_0617]

264. Trehalose transport via PEP:Pyr PTS (periplasm), EC 2.7.1.69
   Phosphoenolpyruvate [cytosol] + Trehalose [periplasm] → Pyruvate [cytosol] + Alpha,alpha'-Trehalose 6-phosphate [cytosol]
   Genes: crr [ECOK1_2734] and ptsH [ECOK1_2732] and ptsI [ECOK1_2733] and treB [ECOK1_4757]

265. L-tryptophan reversible transport via proton symport (periplasm)
   H+ [periplasm] + L-Tryptophan [periplasm] ⇌ H+ [cytosol] + L-Tryptophan [cytosol]
   Genes: mtr [ECOK1_3581] or tnaB [ECOK1_4158] or ECOK1_1630 or aroP [ECOK1_0111]

266. L-tyrosine reversible transport via proton symport (periplasm)
   H+ [periplasm] + L-Tyrosine [periplasm] ⇌ H+ [cytosol] + L-Tyrosine [cytosol]
   Genes: ECOK1_1630 or tyrP [ECOK1_2024] or aroP [ECOK1_0111] or pheP [ECOK1_0585]

267. Uracil transport in via proton symport (periplasm)
   H+ [periplasm] + Uracil [periplasm] → H+ [cytosol] + Uracil [cytosol]
   Genes: uraA [ECOK1_2793]

268. Uracil transport in via proton symport (periplasm)
   H+ [periplasm] + Uracil [periplasm] ⇌ H+ [cytosol] + Uracil [cytosol]
   Genes: rutG

269. Urea transport via facilitate diffusion (periplasm)
   Urea [periplasm] ⇌ Urea [cytosol]
   Genes: ECOK1_4395

270. Uridine transport in via proton symport (periplasm)
   H+ [periplasm] + Uridine [periplasm] → H+ [cytosol] + Uridine [cytosol]
   Genes: nupC [ECOK1_2708] or nupG [ECOK1_3353]

271. Uridine transport in via proton symport (periplasm)
   H+ [periplasm] + Uridine [periplasm] ⇌ H+ [cytosol] + Uridine [cytosol]
   Genes: ECOK1_2722

272. L-valine transport via ABC system (periplasm)
   ATP [cytosol] + H2O [cytosol] + L-Valine [periplasm] → ADP [cytosol] + H+ [cytosol] + Phosphate [cytosol] + L-Valine [cytosol]
   Genes: livF [ECOK1_3876] and livG [ECOK1_3877] and ECOK1_3879 and livJ [ECOK1_3883] and livM [ECOK1_3878]

273. L-valine reversible transport via proton symport (periplasm)
   H+ [periplasm] + L-Valine [periplasm] ⇌ H+ [cytosol] + L-Valine [cytosol]
   Genes: brnQ [ECOK1_0381] or (ECOK1_3051 and ECOK1_3050)

274. Xanthine transport in via proton symport (periplasm)
   H+ [periplasm] + Xanthine [periplasm] → H+ [cytosol] + Xanthine [cytosol]
   Genes: yicE [ECOK1_4096] or ECOK1_3268

275. Xanthine reversible transport (periplasm)
   Xanthine [periplasm] ⇌ Xanthine [cytosol]

276. Xanthosine transport via proton symport (periplasm)
   H+ [periplasm] + Xanthosine [periplasm] ⇌ H+ [cytosol] + Xanthosine [cytosol]
   Genes: ECOK1_2722

277. L-xylulose transport in via proton symport (periplasm)
   H+ [periplasm] + L-Xylulose [periplasm] → H+ [cytosol] + L-Xylulose [cytosol]
   Genes: ECOK1_4025 and ECOK1_4026 and yiaO [ECOK1_4027]

278. D-xylose transport via ABC system (periplasm)
   ATP [cytosol] + H2O [cytosol] + D-Xylose [periplasm] → ADP [cytosol] + H+ [cytosol] + Phosphate [cytosol] + D-Xylose [cytosol]
   Genes: xylF [ECOK1_4013] and xylG [ECOK1_4014] and xylH [ECOK1_4015]

279. L-serine reversible transport via proton symport (periplasm)
   H+ [periplasm] + L-Serine [periplasm] ⇌ H+ [cytosol] + L-Serine [cytosol]
   Genes: sdaC [ECOK1_3172] or tdcC [ECOK1_3543]

280. L-serine via sodium symport (periplasm)
   Sodium [periplasm] + L-Serine [periplasm] → Sodium [cytosol] + L-Serine [cytosol]
   Genes: sstT [ECOK1_3519]

281. 1-deoxy-d-xyluose transport
   1-deoxy-D-xylulose [periplasm] + H+ [periplasm] → 1-deoxy-D-xylulose [cytosol] + H+ [cytosol]

282. 4-hydroxy-L-threonine transport
   4-Hydroxy-L-threonine [periplasm] + H+ [periplasm] ⇌ 4-Hydroxy-L-threonine [cytosol] + H+ [cytosol]
   Genes: tdcC [ECOK1_3543]

283. Shikimate transport in via proton symport (periplasm)
   H+ [periplasm] + Shikimate [periplasm] → H+ [cytosol] + Shikimate [cytosol]
   Genes: shiA [ECOK1_2158]

284. N-Acetyl-D-galactosamine transport via PEP:Pyr PTS  (periplasm)
   N-Acetyl-D-galactosamine [periplasm] + Phosphoenolpyruvate [cytosol] → N Acetyl D galactosamine 6 phosphate [cytosol] + Pyruvate [cytosol]
   Genes: agaV [ECOK1_3555] and agaW [ECOK1_3556] and agaE [ECOK1_3557] and agaF [ECOK1_3558] and nagA [ECOK1_3559]

285. L-arabinose transport via ABC system (periplasm), EC 3.6.3.17
   L-Arabinose [periplasm] + ATP [cytosol] + H2O [cytosol] → ADP [cytosol] + L-Arabinose [cytosol] + H+ [cytosol] + Phosphate [cytosol]
   Genes: araF [ECOK1_2016] and araG [ECOK1_2015] and araH [ECOK1_2014]

286. L-arabinose transport via proton symport (periplasm)
   L-Arabinose [periplasm] + H+ [periplasm] ⇌ L-Arabinose [cytosol] + H+ [cytosol]
   Genes: araE [ECOK1_3245]

287. L-arabinose transport via proton antiport (periplasm)
   L-Arabinose [cytosol] + H+ [periplasm] → L-Arabinose [periplasm] + H+ [cytosol]
   Genes: sotB [ECOK1_1676]

288. Lysine/Cadaverine antiporter (periplasm)
   1,5-Diaminopentane [cytosol] + H+ [periplasm] + L-Lysine [periplasm] → 1,5-Diaminopentane [periplasm] + H+ [cytosol] + L-Lysine [cytosol]
   Genes: cadB [ECOK1_4644]

289. L-lysine transport out via proton antiport (cytoplasm to periplasm)
   H+ [periplasm] + L-Lysine [cytosol] → H+ [cytosol] + L-Lysine [periplasm]
   Genes: argO [ECOK1_3306]

290. L-lysine transport via ABC system (periplasm), EC 3.6.3.21
   ATP [cytosol] + H2O [cytosol] + L-Lysine [periplasm] → ADP [cytosol] + H+ [cytosol] + L-Lysine [cytosol] + Phosphate [cytosol]
   Genes: argT [ECOK1_2543] and hisM [ECOK1_2540] and hisP [ECOK1_2539] and hisQ [ECOK1_2541]

291. L-lysine transport in via proton symport (periplasm)
   H+ [periplasm] + L-Lysine [periplasm] → H+ [cytosol] + L-Lysine [cytosol]
   Genes: lysP [ECOK1_2388]

292. Citrate transport out via proton antiport (periplasm)
   Citrate [cytosol] + H+ [periplasm] → Citrate [periplasm] + H+ [cytosol]

293. Citrate transport via succinate antiport (periplasm)
   Citrate [periplasm] + Succinate [cytosol] → Citrate [cytosol] + Succinate [periplasm]
   Genes: ECOK1_0623

294. Succinate transport via proton symport (2 H) (periplasm)
   2 H+ [periplasm] + Succinate [periplasm] → 2 H+ [cytosol] + Succinate [cytosol]
   Genes: dctA [ECOK1_3968]

295. Succinate:aspartate antiporter (periplasm)
   L-Aspartate [periplasm] + Succinate [cytosol] → L-Aspartate [cytosol] + Succinate [periplasm]
   Genes: dcuA [ECOK1_4650] or dcuB [ECOK1_4634] or dcuC [ECOK1_0632] Closed in the default model.

296. Succintate transport via proton symport (3 H) (periplasm)
   3 H+ [periplasm] + Succinate [periplasm] → 3 H+ [cytosol] + Succinate [cytosol]
   Genes: dcuB [ECOK1_4634] or dcuA [ECOK1_4650]

297. Succinate transport out via proton antiport (periplasm)
   H+ [periplasm] + Succinate [cytosol] → H+ [cytosol] + Succinate [periplasm]

298. Tartrate/succinate antiporter (periplasm)
   Succinate [cytosol] + L-tartrate [periplasm] ⇌ Succinate [periplasm] + L-tartrate [cytosol]
   Genes: ECOK1_3494

299. Succinate:fumarate antiporter (periplasm)
   Fumarate [periplasm] + Succinate [cytosol] → Fumarate [cytosol] + Succinate [periplasm]
   Genes: dcuB [ECOK1_4634] or dcuC [ECOK1_0632] or dcuA [ECOK1_4650] Closed in the default model.

300. Succinate:malate antiporter (periplasm)
   L-Malate [periplasm] + Succinate [cytosol] → L-Malate [cytosol] + Succinate [periplasm]
   Genes: dcuA [ECOK1_4650] or dcuB [ECOK1_4634] or dcuC [ECOK1_0632] Closed in the default model.

301. L-malate transport out via proton antiport (periplasm)
   H+ [periplasm] + L-Malate [cytosol] → H+ [cytosol] + L-Malate [periplasm]

302. Malate transport via proton symport (2 H) (periplasm)
   2 H+ [periplasm] + L-Malate [periplasm] → 2 H+ [cytosol] + L-Malate [cytosol]
   Genes: dctA [ECOK1_3968]

303. Malate transport via proton symport (3 H) (periplasm)
   3 H+ [periplasm] + L-Malate [periplasm] → 3 H+ [cytosol] + L-Malate [cytosol]
   Genes: dcuB [ECOK1_4634] or dcuA [ECOK1_4650]

304. Succinate:D-tartrate antiporter (periplasm)
   Succinate [cytosol] + D-tartrate [periplasm] → Succinate [periplasm] + D-tartrate [cytosol]
   Genes: dcuB [ECOK1_4634] Closed in the default model.

305. D-carnitine transport via ABC system (periplasm)
   ATP [cytosol] + D-Carnitine [periplasm] + H2O [cytosol] → ADP [cytosol] + D-Carnitine [cytosol] + H+ [cytosol] + Phosphate [cytosol]
   Genes: proV [ECOK1_3045] and proW [ECOK1_3046] and proX [ECOK1_3047]

306. D-carnitine outward transport (H+ antiport)
   D-Carnitine [periplasm] + H+ [periplasm] ⇌ D-Carnitine [cytosol] + H+ [cytosol]
   Genes: proP [ECOK1_4623]

307. L-carnitine/D-carnitine antiporter (periplasm)
   D-Carnitine [cytosol] + L-Carnitine [periplasm] → D-Carnitine [periplasm] + L-Carnitine [cytosol]
   Genes: caiT [ECOK1_0039]

308. L-cysteine export via ABC system (cytoplasm to periplasm), EC 3.6.3.21
   ATP [cytosol] + L-Cysteine [cytosol] + H2O [cytosol] → ADP [cytosol] + L-Cysteine [periplasm] + H+ [cytosol] + Phosphate [cytosol]
   Genes: cudC [ECOK1_0910] and cydD [ECOK1_0911]

309. L-cysteine uptake via ABC system (periplasm), EC 3.6.3.21
   ATP [cytosol] + L-Cysteine [periplasm] + H2O [cytosol] → ADP [cytosol] + L-Cysteine [cytosol] + H+ [cytosol] + Phosphate [cytosol]

310. L-cysteine export via facilitated transport
   L-Cysteine [cytosol] → L-Cysteine [periplasm]
   Genes: ECOK1_2922 or eamA [ECOK1_1687]

311. Formate transport via proton symport (uptake only, periplasm)
   Formate [periplasm] + H+ [periplasm] → Formate [cytosol] + H+ [cytosol]
   Genes: ECOK1_0971

312. Formate transport via diffusion (cytoplasm to periplasm)
   Formate [cytosol] → Formate [periplasm]
   Genes: ECOK1_0971

313. Glutathione export via ABC system (cytoplasm to periplasm)
   ATP [cytosol] + Reduced glutathione [cytosol] + H2O [cytosol] → ADP [cytosol] + Reduced glutathione [periplasm] + H+ [cytosol] + Phosphate [cytosol]
   Genes: cudC [ECOK1_0910] and cydD [ECOK1_0911]

314. Reduced glutathione via ABC system (periplasm)
   ATP [cytosol] + Reduced glutathione [periplasm] + H2O [cytosol] → ADP [cytosol] + Reduced glutathione [cytosol] + H+ [cytosol] + Phosphate [cytosol]
   Genes: ECOK1_0831 and ECOK1_0832 and ECOK1_0833 and ECOK1_0834

315. Lactose transport via proton aniport (periplasm)
   H+ [periplasm] + Lactose [cytosol] → H+ [cytosol] + Lactose [periplasm]
   Genes: setB [ECOK1_2404] or sotB [ECOK1_1676]

316. Lactose transport via proton symport (periplasm)
   H+ [periplasm] + Lactose [periplasm] ⇌ H+ [cytosol] + Lactose [cytosol]
   Genes: lacY [ECOK1_0335]

317. Spermidine transport via ABC system (periplasm), EC 3.6.3.31
   ATP [cytosol] + H2O [cytosol] + Spermidine [periplasm] → ADP [cytosol] + H+ [cytosol] + Phosphate [cytosol] + Spermidine [cytosol]
   Genes: (potA [ECOK1_1234] and potB [ECOK1_1233] and potC [ECOK1_1232] and potD [ECOK1_1231]) or (ydcS [ECOK1_1602] and ydcT [ECOK1_1603] and ydcU [ECOK1_1604] and ydcV [ECOK1_1605])

318. Spermidine transport out via proton antiport (periplasm)
   H+ [periplasm] + Spermidine [cytosol] → H+ [cytosol] + Spermidine [periplasm]
   Genes: mdtI [ECOK1_1717] and mdtJ [ECOK1_1718]

319. L-threonine transport via ABC system (periplasm)
   ATP [cytosol] + H2O [cytosol] + L-Threonine [periplasm] → ADP [cytosol] + H+ [cytosol] + Phosphate [cytosol] + L-Threonine [cytosol]
   Genes: livF [ECOK1_3876] and livG [ECOK1_3877] and ECOK1_3879 and livJ [ECOK1_3883] and livM [ECOK1_3878]

320. L-threonine efflux transport via proton antiport (periplasm)
   H+ [periplasm] + L-Threonine [cytosol] → H+ [cytosol] + L-Threonine [periplasm]
   Genes: rhtA [ECOK1_0816] or rhtC [ECOK1_4273]

321. L-threonine reversible transport via proton symport (periplasm)
   H+ [periplasm] + L-Threonine [periplasm] ⇌ H+ [cytosol] + L-Threonine [cytosol]
   Genes: tdcC [ECOK1_3543]

322. L-threonine  via sodium symport (periplasm)
   Sodium [periplasm] + L-Threonine [periplasm] → Sodium [cytosol] + L-Threonine [cytosol]
   Genes: sstT [ECOK1_3519]

323. D-arabinose transport via proton antiport (periplasm)
   D Arabinose [cytosol] + H+ [periplasm] → D Arabinose [periplasm] + H+ [cytosol]
   Genes: sotB [ECOK1_1676]

324. D-arabinose transport via proton symport (periplasm)
   D Arabinose [periplasm] + H+ [periplasm] ⇌ D Arabinose [cytosol] + H+ [cytosol]
   Genes: araE [ECOK1_3245]

325. D-arabinose transport via ABC system (periplasm)
   D Arabinose [periplasm] + ATP [cytosol] + H2O [cytosol] → ADP [cytosol] + D Arabinose [cytosol] + H+ [cytosol] + Phosphate [cytosol]
   Genes: araF [ECOK1_2016] and araG [ECOK1_2015] and araH [ECOK1_2014]